Pathway: tRNA-queuosine biosynthesis
Organism: Campylobacter jejuni subsp. jejuni serotype O:6 (strain 81116 / NCTC 11828)

Class: tRNA modification

Member: S-adenosylmethionine:tRNA ribosyltransferase-isomerase, gene queA (C8J_0539), UniProt A8FL01, EC 2.4.99.17
  7-aminomethyl-7-carbaguanosine(34) in tRNA + S-adenosyl-L-methionine = epoxyqueuosine(34) in tRNA + adenine + L-methionine + 2 H(+) [RHEA:32155]
  Location: Cytoplasm
  Function: Transfers and isomerizes the ribose moiety from AdoMet to the 7-aminomethyl group of 7-deazaguanine (preQ1-tRNA) to give epoxyqueuosine (oQ-tRNA).
  Evidence for the pathway: by sequence model
Member: NADPH-dependent 7-cyano-7-deazaguanine reductase, gene queF (C8J_1628), UniProt A8FP38, EC 1.7.1.13
  7-aminomethyl-7-carbaguanine + 2 NADP(+) = 7-cyano-7-carbaguanine + 2 NADPH + 3 H(+) [RHEA:13409]
  Location: Cytoplasm
  Evidence for the pathway: by sequence model
Member: Queuine tRNA-ribosyltransferase, gene tgt (C8J_0947), UniProt A8FM59, EC 2.4.2.29
  7-aminomethyl-7-carbaguanine + guanosine(34) in tRNA = 7-aminomethyl-7-carbaguanosine(34) in tRNA + guanine [RHEA:24104]
  Cofactors: Zn(2+)
  Evidence for the pathway: by sequence model
